Organism: Escherichia coli (strain 55989 / EAEC)

Sub-pathway: protein N(6)-(lipoyl)lysine from octanoyl-[acyl-carrier-protein]
Step 1 of 2: Octanoyltransferase, gene lipB (EC55989_0622), UniProt B7L9H4, EC 2.3.1.181
  octanoyl-[ACP] + L-lysyl-[protein] = N(6)-octanoyl-L-lysyl-[protein] + holo-[ACP] + H(+) [RHEA:17665]
  Location: Cytoplasm
  Function: Catalyzes the transfer of endogenously produced octanoic acid from octanoyl-acyl-carrier-protein onto the lipoyl domains of lipoate-dependent enzymes. Lipoyl-ACP can also act as a substrate although octanoyl-ACP is likely to be the physiological substrate.
  Evidence for the pathway: by sequence model
Step 2 of 2: Lipoyl synthase, gene lipA (EC55989_0620), UniProt B7L9H2, EC 2.8.1.8
  [[Fe-S] cluster scaffold protein carrying a second [4Fe-4S](2+) cluster] + N(6)-octanoyl-L-lysyl-[protein] + 2 oxidized [2Fe-2S]-[ferredoxin] + 2 S-adenosyl-L-methionine + 4 H(+) = [[Fe-S] cluster scaffold protein] + N(6)-[(R)-dihydrolipoyl]-L-lysyl-[protein] + 4 Fe(3+) + 2 hydrogen sulfide + 2 5'-deoxyadenosine + 2 L-methionine + 2 reduced [2Fe-2S]-[ferredoxin] [RHEA:16585]
  Cofactors: [4Fe-4S] cluster
  Location: Cytoplasm
  Function: Catalyzes the radical-mediated insertion of two sulfur atoms into the C-6 and C-8 positions of the octanoyl moiety bound to the lipoyl domains of lipoate-dependent enzymes, thereby converting the octanoylated domains into lipoylated derivatives.
  Evidence for the pathway: by sequence model

Pathway: protein lipoylation via endogenous pathway (protein modification) in Escherichia coli (strain 55989 / EAEC).
